MNXR108902: N-hydroxy-L-tyrosine,[reduced NADPH-hemoprotein reductase]:oxygen oxidoreductase (N-hydroxylating)

Reaction: N,N-dihydroxy-L-tyrosine (MNXM2136) + [Oxidized NADPH---hemoprotein reductase] (MNXM729103) + H2O (WATER) = [Reduced NADPH---hemoprotein reductase] (MNXM728239) + N-hydroxy-L-tyrosine (MNXM731390) + O2 (MNXM735438)
Not balanced or not checked.
Compounds:
- N,N-dihydroxy-L-tyrosine (MNXM2136; chebi:57270), C9H10NO5, charge -1, SMILES O=C([O-])[C@H](CC1=CC=C(O)C=C1)N(O)O
- [Oxidized NADPH---hemoprotein reductase] (MNXM729103; keggC:C03161)
- H2O (WATER; mnx:WATER), H2O, charge 0, SMILES [H]O[H]
- [Reduced NADPH---hemoprotein reductase] (MNXM728239; keggC:C03024)
- N-hydroxy-L-tyrosine (MNXM731390; chebi:58547), C9H10NO4, charge -1, SMILES O=C([O-])[C@H](CC1=CC=C(O)C=C1)NO
- O2 (MNXM735438; chebi:15379), O2, charge 0, SMILES O=O
EC numbers: 1.14.14.36 (tyrosine N-monooxygenase)

The same reaction in each source database:
- KEGG R04460 (N-hydroxy-L-tyrosine,[reduced NADPH-hemoprotein reductase]:oxygen oxidoreductase (N-hydroxylating)): N-Hydroxy-L-tyrosine + Oxygen + [Reduced NADPH---hemoprotein reductase] <=> N,N-Dihydroxy-L-tyrosine + [Oxidized NADPH---hemoprotein reductase] + H2O
